rdh1 (ZFIN:ZDB-GENE-030912-15)
Organism: Danio rerio
Type: Gene Ontology causal activity model

Annotated activities:
- rdh1 has all-trans-retinol dehydrogenase (NAD+) activity [direct assay: PMID 15358764]
- rdh1 acts causally upstream of or within embryonic heart tube development [direct assay: PMID 15358764]
- rdh1 acts causally upstream of or within retinol metabolic process [direct assay: PMID 15358764]
- rdh1 acts causally upstream of or within exocrine pancreas development [mutant phenotype: PMID 15358764]
- rdh1 acts causally upstream of or within skeletal system development [mutant phenotype: PMID 15358764]
- rdh1 acts causally upstream of or within embryonic pectoral fin morphogenesis [mutant phenotype: PMID 15358764]
- rdh1 acts causally upstream of or within epithelial cell differentiation [mutant phenotype: PMID 15358764]
- rdh1 acts causally upstream of or within retinal metabolic process [direct assay: PMID 15358764]
- rdh1 acts causally upstream of or within endocrine pancreas development [mutant phenotype: PMID 15358764]